# GPR137
Organism: Homo sapiens
Identifier: Q96N19
Protein name: Integral membrane protein GPR137

Regulation collected from pathway and interaction resources:
- hsa-miR-134-3p targets the mRNA of GPR137 [miRTarBase; PMID 38021163]

Intercellular roles and location: cell surface, intracellular, receptor, transmembrane